Organism: Mus musculus
Source: PhosphoSitePlus regulatory sites

Modified sites with a known effect (3):
- S16 phosphorylation: PGWEKRMsRSSGRVY | domain WW | function: enzymatic activity, inhibited | process: translation, altered | PMID 20215645
- S73 phosphorylation: HSQSRRPsSWRQEKI | domain Rotamase | function: enzymatic activity, inhibited; phosphorylation | note: induces Tau hyperphosphorylation | PMID 35002518
- S113 phosphorylation: ESLASQFsDCSSAKA | domain Rotamase | function: enzymatic activity, induced | process: cytoskeletal reorganization | note: supports spine numbers and complexity | PMID 29559586

Protein: Pin1 (peptidyl-prolyl cis/trans isomerase, NIMA-interacting 1)
Protein type: EC 5.2.1.8; Isomerase; Nuclear receptor co-regulator
UniProt: Q9QUR7
